NEP-mediated Abeta degradation
KEGG network element N01415, Homo sapiens
Type: Reference

## Definition
NEP -| Abeta

## Steps
1) NEP (MME) inhibits Abeta (Amyloid beta protein 42, Amyloid beta protein 40).

## Metabolites
Amyloid beta protein 42 (C16515)
Amyloid beta protein 40 (C16514)

## Genes
MME; membrane metalloendopeptidase (GeneID 4311)

## Network maps
Alzheimer disease (nt06460)

## References
Bayes-Genis A et al. A Test in Context: Neprilysin: Function, Inhibition, and Biomarker. J Am Coll Cardiol 68:639-653 (2016) doi:10.1016/j.jacc.2016.04.060
Nalivaeva NN et al. Neprilysin expression and functions in development, ageing and disease. Mech Ageing Dev 192:111363 (2020) doi:10.1016/j.mad.2020.111363
